MNXR119975: reaction in the MetaNetX namespace

Reaction: acetyl-CoA (MNXM1104266) + 15 malonyl-CoA (MNXM1106093) + 3 (S)-methylmalonyl-CoA (MNXM1107904) + 37 H(+) (MNXM1) + 19 NADPH (MNXM738702) = 18 CO2 (MNXM13) + decarboxy-dehydroxy-demycosaminyl-nystatin (MNXM148193) + 19 NADP(+) (MNXM5) + 19 CoA (MNXM727276) + 8 H2O (WATER)
Mass and charge balanced.
EC numbers: 2.3.1

The same reaction in each source database:
- MetaCyc RXN-16253: acetyl-CoA + 15 malonyl-CoA + 3 (S)-methylmalonyl-CoA + 19 NADPH + 37 H+ => decarboxy-dehydroxy-demycosaminyl-nystatin + 19 coenzyme A + 18 CO2 + 8 H2O + 19 NADP+
